MNXR167747: reaction in the MetaNetX namespace

Reaction: reduced [NADPH--hemoprotein reductase] (MNXM1090405) + docosanoate (MNXM7102) + O2 (MNXM735438) = oxidized [NADPH--hemoprotein reductase] (MNXM1090406) + 22-hydroxydocosanoate (MNXM6761) + H2O (WATER)
Not balanced or not checked.
Compounds:
- reduced [NADPH--hemoprotein reductase] (MNXM1090405; rheaG:11964)
- docosanoate (MNXM7102; chebi:23858), C22H43O2, charge -1, SMILES CCCCCCCCCCCCCCCCCCCCCC(=O)[O-]
- O2 (MNXM735438; chebi:15379), O2, charge 0, SMILES O=O
- oxidized [NADPH--hemoprotein reductase] (MNXM1090406; rheaG:11965)
- 22-hydroxydocosanoate (MNXM6761; chebi:76304), C22H43O3, charge -1, SMILES O=C([O-])CCCCCCCCCCCCCCCCCCCCCO
- H2O (WATER; mnx:WATER), H2O, charge 0, SMILES [H]O[H]

The same reaction in each source database:
- Rhea 40079: docosanoate + reduced [NADPH--hemoprotein reductase] + O2 = 22-hydroxydocosanoate + oxidized [NADPH--hemoprotein reductase] + H2O + H(+)
